Ligand: TFF1
Organism: Homo sapiens
Protein name: Trefoil factor 1

Receptors in cell-cell communication lists:
FCRL4 (Fc receptor-like protein 4): listed by CellPhoneDB (via LIANA), CellTalkDB, ConnectomeDB2025, LIANA consensus, NicheNet v2; PMID 32103204, 21982860
MUC5AC (Mucin-5AC): listed by CellTalkDB, LIANA consensus, NicheNet v2; PMID 15289936
ESR1 (Estrogen receptor): listed by NicheNet v1; predicted
ESR2 (Estrogen receptor beta): listed by NicheNet v1; predicted
FGFR2 (Fibroblast growth factor receptor 2): listed by NicheNet v1; predicted
RARG (Retinoic acid receptor gamma): listed by NicheNet v1; predicted
SIGLEC8 (Sialic acid-binding Ig-like lectin 8): listed by NicheNet v1; predicted